Caption: Loss of β2-integrin adhesion leads to nuclear dysmorphia and activation of a cPLA2–GADD34 pathway in DCs.Left, on a stiff matrix, integrins are active and connected to the actin cytoskeleton via adapters such as talin and kindlin. F-actin connects integrins to the linker of nucleoskeleton and cytoskeleton (LINC) complex and nuclear lamina (lamin A/C) to suppress gene expression. Right, on a soft matrix, integrins are inactive, and the cytoskeletal structure is lost, leading to nuclear dysmorphia and Ca2+ controlled cPLA2 activation. cPLA2 (directly or indirectly) interacts with GADD34, which ultimately promotes interleukin-12 and CD86 expression in DCs. cPLA2, cytosolic phospholipase A2; DC, dendritic cell; F-actin, filamentous actin; GADD34, growth arrest and DNA damage–inducible protein
Paper: β2-Integrins regulate dendritic cells through nuclear deformation and activation of phospholipase A2 and DNA damage–inducible GADD34. Riku Somermäki, et al. J Biol Chem. 2026 Feb;302(2). PMC12853782, F7
Pathway figure: Loss of B2-integrin adhesion leads to nuclear dysmorphia and activation of a cPLA2–GADD34 pathway in DCs
